C3C5 convertase (2)

Organism: Homo sapiens

Reactions it takes part in
Complement C2 => C3C5 convertase (2) + Complement C2-B
Complement C2-A + Complement C4-B => C3C5 convertase (2)
Complement C3b + C3C5 convertase (2) => C2a,C3b,C4b Convertase

Regulation
Complement C4-B activates (+) C3C5 convertase (2)
C3C5 convertase (2) activates (+) Complement C5
C3C5 convertase (2) activates (+) Complement C3

Subunits
Complement C4-B (C4B, UniProt P0C0L5). Non-enzymatic component of the C3 and C5 convertases and thus essential for the propagation of the classical complement pathway. Covalently binds to immunoglobulins and immune complexes and enhances the solubilization of immune aggregates and the clearance of IC through CR1 on erythrocytes. C4A isotype is responsible for effective binding to form amide bonds with immune aggregates or protein antigens, while C4B isotype catalyzes the transacylation of the thioester carbonyl group to form ester bonds with carbohydrate antigens.
Complement C2 (C2, UniProt P06681), EC 3.4.21.43. Component C2 which is part of the classical pathway of the complement system is cleaved by activated factor C1 into two fragments: C2b and C2a. C2a, a serine protease, then combines with complement factor C4b to generate the C3 or C5 convertase.